Organism: Rhizobium leguminosarum bv. viciae 3841
Source: RegPrecise 3
Regulator type: Transcription factor
Regulation mode: repressor
Size: 5 genes in 2 operons
Method: comparative genomics reconstruction; positions are relative to the first gene's start codon

Regulated operons:
- sitA-sitB-sitC-sitD. Sites: GTTGCAATTCATTCTTAAT at -138 (score 4.7); TTTGCAAATCATTCTGAAT at -84 (score 5.4). Genes: sitA (RL3884): Manganese ABC transporter, periplasmic-binding protein SitA; sitB (RL3885): Manganese ABC transporter, ATP-binding protein SitB; sitC (RL3886): Manganese ABC transporter, inner membrane permease protein SitC; sitD (RL3887): Manganese ABC transporter, inner membrane permease protein SitD.
- mntH. Site: GTTGCGAATGACTTGCATT at -69 (score 5.7). Genes: mntH (RL0940): Manganese transport protein MntH.

Regulon: Mur regulon
Biological process: Manganese homeostasis
Effector: Iron ion, (Fe2+)
Regulator family: FUR
Regulator locus tag: RL0397
Regulog: Mur - Rhizobiales
